Gluconeogenesis in Mycobacterium marinum (strain ATCC BAA-535 / M)

Class: Carbohydrate biosynthesis

Member: Phosphoenolpyruvate carboxykinase [GTP], gene pckG (MMAR_0451), UniProt B2HMX9, EC 4.1.1.32
  oxaloacetate + GTP = phosphoenolpyruvate + GDP + CO2 [RHEA:10388]
  Cofactors: Mn(2+)
  Location: Cytoplasm
  Function: Catalyzes the conversion of oxaloacetate (OAA) to phosphoenolpyruvate (PEP), the rate-limiting step in the metabolic pathway that produces glucose from lactate and other precursors derived from the citric acid cycle.
  Evidence for the pathway: by sequence model
Member: Glucose-6-phosphate isomerase, gene pgi (MMAR_4557), UniProt B2HED8, EC 5.3.1.9
  alpha-D-glucose 6-phosphate = beta-D-fructose 6-phosphate [RHEA:11816]
  Location: Cytoplasm
  Evidence for the pathway: by sequence model
Member: Triosephosphate isomerase, gene tpiA (MMAR_2241), UniProt B2HP86, EC 5.3.1.1
  D-glyceraldehyde 3-phosphate = dihydroxyacetone phosphate [RHEA:18585]
  Location: Cytoplasm
  Function: Involved in the gluconeogenesis. Catalyzes stereospecifically the conversion of dihydroxyacetone phosphate (DHAP) to D-glyceraldehyde-3-phosphate (G3P).
  Evidence for the pathway: by sequence model
